Erythromycins (cpd36816) in ModelSEED biochemistry

Synonyms: an erythromycin

MetaCyc Erythromycins

Formed in:
- Erythromycins [inside] <=> Erythromycins [outside] (rxn46730)